OPY2 (SGD:S000006279)
Organism: Saccharomyces cerevisiae S288C
Type: Gene Ontology causal activity model

Annotated activities:
- OPY2 acts in osmosensory signaling pathway [physical interaction: PMID 16543225]
- OPY2 acts in protein localization to plasma membrane [genetic interaction: PMID 17627274]
- OPY2 acts in mitotic cell cycle G1 arrest in response to pheromone [mutant phenotype: PMID 9383053]
- OPY2 acts in positive regulation of filamentous growth of a population of unicellular organisms in response to starvation [mutant phenotype: PMID 22904036]
- OPY2 has no recorded molecular function [no data found: GO_REF:0000015]
Other statements:
- OPY2 (located in cytoplasm) [high throughput direct assay: PMID 11914276]
- OPY2 (located in endoplasmic reticulum) [high throughput direct assay: PMID 26928762]
- OPY2 (located in fungal-type vacuole membrane) [high throughput direct assay: PMID 22842922]
- OPY2 (located in fungal-type vacuole) [high throughput direct assay: PMID 14562095]
- OPY2 (located in plasma membrane) [high throughput direct assay: PMID 22842922]